bile acid:Na+ symporter, BASS family
KEGG ortholog K03453
Symbol: TC.BASS

Functional classification:
* KEGG Orthology (KO) > Not Included in Pathway or Brite > Unclassified: signaling and cellular processes > Transport

Genes in model organisms:
* Arabidopsis thaliana (thale cress): AT1G78560, BASS2, AT3G25410
* Bacillus subtilis subsp. subtilis 168: yocS
* Oryza sativa japonica (Japanese rice): BASS2, BASS3, BASS1, 9271666
* Pseudomonas aeruginosa PAO1: PA1650, PA3264
* Synechocystis sp. PCC 6803: sll1428

Cross-references:
* COG: COG0385
* TC: 2.A.28
